Type: chemical
Organism: Homo sapiens

Targets:
[this chemical] up-regulates the activity of DRD2 by chemical activation. PMID 22025698

Regulator: 7-[4-[4-(2,3-Dichlorophenyl)-1,4-diazepan-1-yl]butoxy]-3,4-dihydro-1H-quinolin-2-one
Identifier: CID:56597938